A mathematical model


Species
- CYP2B6: symbol species_0; initial 0; UniProt P20813 CYP2B6
- diclofenac: symbol species_1; initial 0; PubChem 3033
- 5-hydroxydiclofenac: symbol species_2; initial 0; PubChem 3052566
- CYP2C9: symbol species_3; initial 0; UniProt Q6IRV8 CYP2C9
- Metabolite: symbol species_4; initial 0; PubChem 10065052
- CYP2C8: symbol species_5; initial 0; UniProt P10632 CYP2C8
- 4',5-Dihydroxydiclofenac: symbol species_6; initial 0; PubChem 3052567
- CYP2C19: symbol species_7; initial 0; UniProt P33261 CYP2C19
- 4'-hydroxydiclofenac: symbol species_8; initial 0; PubChem 116545
- 3'-Hydroxydiclofenac: symbol species_9; initial 0; PubChem 112230
- b0c84: symbol species_10; initial 0
- CYP2C18: symbol species_11; initial 0; UniProt P33260 CYP2C18

Reactions
1. id206a96dc (biochemical reaction): 5-hydroxydiclofenac => Metabolite
2. id8da001ed (biochemical reaction): diclofenac => 4'-hydroxydiclofenac
   catalyst: CYP2C9
3. id101e6313 (biochemical reaction): diclofenac => 3'-Hydroxydiclofenac
   catalyst: CYP2C9
4. idf950b039 (biochemical reaction): 5-hydroxydiclofenac => 4',5-Dihydroxydiclofenac
   catalyst: CYP2C9
5. idf27d9fd4 (biochemical reaction): diclofenac => 5-hydroxydiclofenac
   catalysts: CYP2B6, b0c84

This is WP2491 (SBML model, repository egonw/xenobiotic-metabolism).

Publication: PMID 10449188

CYP metabolism of the diclofenac drug (a NSAID), commonly used to treat pain and inflammatory diseases. Metabolic Process
[BiopaxReference:bf5] Biopax publication doesn't exist. [BiopaxReference:bf5] Biopax publication doesn't exist.